Relations of Homo sapiens H2AZ1-DT in Comparative Toxicogenomics Database, through Pathway Commons

H2AZ1-DT is affected by sodium arsenite [PMID 34032870].